Text mining of the figure suggests these Homo sapiens genes: EGF, EGFR, GAB1, GAB2, GLI1, GLI2, GSK3B, BAD, MDM2, CTNNB1, PTEN, MTOR, CDH1, BAX

Caption: Wnt cross talk. Cross activation of Wnt/β-catenin with Notch, EGF, Hh, TGFb, hypoxia, and other pathways that activate RTK interactions. All these pathways are incorporated in our model. For a better understanding of the figure, only some components of the signaling pathway are shown. Red arrows indicate inhibition, green arrows indicate activation, violet arrows indicate consequence, previously modeled parts are shown in light blue, and the new interactions added to the model in blue.
Paper: Modeling Intercellular Communication as a Survival Strategy of Cancer Cells: An In Silico Approach on a Flexible Bioinformatics Framework. Maura Cárdenas-García, et al. Bioinform Biol Insights. 2016;10:5-18. PMC4790585, F2
Pathway figure: Wnt cross talk
